2-[(2-aminoethylcarbamoyl)methyl]-2-hydroxybutanedioate (cpd35726) in ModelSEED biochemistry

formula C8H13N2O6, charge -1, mass 276.202; SMILES [NH3+]CCNC(=O)CC(O)(CC(=O)[O-])C(=O)[O-]; InChIKey KQWWDTIPDRWKGZ-UHFFFAOYSA-M

Synonyms: N-citryl-diaminoethane

MetaCyc CPD-21432

Formed in:
- H+ + 2-({[(2S)-2-amino-2-carboxyethyl]carbamoyl}methyl)-2-hydroxybutanedioate => CO2 + 2-[(2-aminoethylcarbamoyl)methyl]-2-hydroxybutanedioate (rxn45949, EC 4.1.1.y)
Consumed in:
- ATP + L-2,3-Diaminopropionate + 2-[(2-aminoethylcarbamoyl)methyl]-2-hydroxybutanedioate <=> PPi + AMP + 2-[(L-alanin-3-ylcarbamoyl)methyl]-3-(2-aminoethylcarbamoyl)-2-hydroxypropanoate (rxn45007, EC 6.3.2.ac)